Caption: Proposed role of Soat in lipid droplet formation and steroid-triggered lipolysis. (A) Soat expression in the plasma membrane of 3T3-L1 adipocytes and uptake of DHEAS under physiological conditions. (B) Upregulation of Soat expression by LPS treatment through JNK and NF-κB–dependent pathways increases DHEAS uptake and stimulation of lipolysis via an AR-dependent pathway. The lipolytic effect of DHEAS could be blocked by STX64 and flutamide. (C) As DHEAS levels are low in mice, Soat may mediate uptake of other relevant sulfated steroids here. (D) Absence of steroid sulfate uptake through Soat in Slc10a6 −/− knockout mice could lead to the hypertrophy of lipid droplets in adipocytes via hitherto unknown signaling pathways. DHEAS, dehydroepiandrosterone sulfate; DHEA, dehydroepiandrosterone; STS, steroid sulfatase; STX64, STS inhibitor; LPS, lipopolysaccharide; NF-κB, nuclear factor “kappa-light-chain-enhancer” of activated B-cells; FXR, farnesoid X receptor; RXR, retinoid X receptor; AR, androgen receptor; flutamide, androgen receptor antagonist. The figure was created with biorender.com.
Paper: Role of the Steroid Sulfate Uptake Transporter Soat (Slc10a6) in Adipose Tissue and 3T3-L1 Adipocytes. Emre Karakus, et al. Front Mol Biosci. 2022;9:863912. PMC9095825, F6
Pathway figure: The Steroid Sulfate Uptake Transporter Soat (Slc10a6) in Adipose Tissue and 3T3-L1 Adipocytes
